# DDX3Y
Organism: Homo sapiens
Identifier: O15523
Protein name: ATP-dependent RNA helicase DDX3Y

Regulation collected from pathway and interaction resources:
- Signalling regulators without a cited paper, each acts on DDX3Y: AURKB [PhosphoSite]
- Phosphorylation at Ser592 by AURKB [PhosphoSite]

Intercellular roles and location: intracellular